Ortholog: ATP-dependent RNA helicase YTHDC2
KEGG ortholog K20099
Symbol: YTHDC2
EC: 5.6.2.6

Functional classification
* KEGG Orthology (KO) > Brite Hierarchies > Protein families: genetic information processing > Spliceosome
* Enzymes > 5. Isomerases > 5.6  Isomerases altering macromolecular conformation > 5.6.2  Enzymes altering nucleic acid conformation > 5.6.2.6  RNA 3'-5' helicase
* Spliceosome > Other splicing related proteins > Spliceosome associated proteins (SAPs) > RNA helicase-like proteins

Genes in model organisms
* Homo sapiens (human): YTHDC2
* Mus musculus (house mouse): Ythdc2
* Caenorhabditis elegans (nematode): F52B5.3
* Rattus norvegicus (rat): Ythdc2
* Danio rerio (zebrafish): ythdc2

Cross-references
* GO: 0034458 1990247

References
* Tanabe A et al. Transcriptional machinery of TNF-alpha-inducible YTH domain containing 2 (YTHDC2) gene. Gene 535:24-32 (2014) doi:10.1016/j.gene.2013.11.005
